MNXR99333: Beta oxidation of fatty acid

Reaction: NADH (MNXM10) + acetyl-CoA (MNXM1104266) + FADH2 (MNXM1105762) + C16:4 fatty acyl-coa, derived from C18:4 (MNXM162824) = (6Z,9Z,12Z,15Z)-octadecatetraenoyl-CoA (MNXM1103967) + FAD (MNXM1364149) + CoA (MNXM727276) + NAD(+) (MNXM8) + H2O (WATER)
Not balanced or not checked.
Compounds:
- NADH (MNXM10; chebi:57945), C21H27N7O14P2, charge -2, SMILES NC(=O)C1=CN([C@@H]2O[C@H](COP(=O)([O-])OP(=O)([O-])OC[C@H]3O[C@@H](N4C=NC5=C4N=CN=C5N)[C@H](O)[C@@H]3O)[C@@H](O)[C@H]2O)C=CC1
- acetyl-CoA (MNXM1104266; chebi:57288), C23H34N7O17P3S, charge -4, SMILES CC(=O)SCCNC(=O)CCNC(=O)[C@H](O)C(C)(C)COP(=O)([O-])OP(=O)([O-])OC[C@H]1O[C@@H](N2C=NC3=C2N=CN=C3N)[C@H](O)[C@@H]1OP(=O)([O-])[O-]
- FADH2 (MNXM1105762; chebi:58307), C27H33N9O15P2, charge -2, SMILES CC1=CC2=C(C=C1C)N(C[C@H](O)[C@H](O)[C@H](O)COP(=O)([O-])OP(=O)([O-])OC[C@H]1O[C@@H](N3C=NC4=C3N=CN=C4N)[C@H](O)[C@@H]1O)C1=C(N2)C(=O)NC(=O)N1
- C16:4 fatty acyl-coa, derived from C18:4 (MNXM162824; biggM:c164_4Z_7Z_10Z_13Zcoa)
- (6Z,9Z,12Z,15Z)-octadecatetraenoyl-CoA (MNXM1103967; chebi:71489), C39H58N7O17P3S, charge -4, SMILES CC/C=C\C/C=C\C/C=C\C/C=C\CCCCC(=O)SCCNC(=O)CCNC(=O)[C@H](O)C(C)(C)COP(=O)([O-])OP(=O)([O-])OC[C@H]1O[C@@H](N2C=NC3=C2N=CN=C3N)[C@H](O)[C@@H]1OP(=O)([O-])[O-]
- FAD (MNXM1364149; chebi:57692), C27H33N9O15P2, charge 0, SMILES CC1=CC2=C(C=C1C)N(C[C@H](O)[C@H](O)[C@H](O)COP(=O)(O)OP(=O)(O)OC[C@H]1O[C@@H](N3C=NC4=C3N=CN=C4N)[C@H](O)[C@@H]1O)C1=NC(=O)NC(=O)C1=N2
- CoA (MNXM727276; chebi:57287), C21H32N7O16P3S, charge -4, SMILES CC(C)(COP(=O)([O-])OP(=O)([O-])OC[C@H]1O[C@@H](N2C=NC3=C2N=CN=C3N)[C@H](O)[C@@H]1OP(=O)([O-])[O-])[C@@H](O)C(=O)NCCC(=O)NCCS
- NAD(+) (MNXM8; chebi:57540), C21H26N7O14P2, charge -1, SMILES NC(=O)C1=CC=C[N+]([C@@H]2O[C@H](COP(=O)([O-])OP(=O)([O-])OC[C@H]3O[C@@H](N4C=NC5=C4N=CN=C5N)[C@H](O)[C@@H]3O)[C@@H](O)[C@H]2O)=C1
- H2O (WATER; mnx:WATER), H2O, charge 0, SMILES [H]O[H]

The same reaction in each source database:
- BiGG FAOXC184_6Z_9Z_12Z_15Zm (Beta oxidation of fatty acid): Acetyl-CoA + Flavin adenine dinucleotide reduced + H+ + Nicotinamide adenine dinucleotide - reduced + C16:4 fatty acyl-coa, derived from C18:4 = Coenzyme A + Flavin adenine dinucleotide oxidized + H2O H2O + Nicotinamide adenine dinucleotide + Stearidonyl coenzyme A
